Genomic and nongenomic E2 signaling
Estrogen, NFκB, and the Heat Shock Response. James P Stice, et al. Mol Med. 2008 Jul-Aug;14(7-8):517-527. PMC2323333, Figure 1

Genomic and nongenomic E2 signaling. In the classical genomic pathway, E2 binds to cytosolic ER, and translocates to the nucleus where it binds directly to the ERE or binds to other transcription factors (TF) tethered to response elements and induces gene transcription. In addition, E2 is able to exert rapid cellular effects through several nongenomic mechanisms. E2 can bind to plasma membrane bound ER and directly activate signaling cascades, such as the PI3K/AKT pathway. Alternatively, upon binding E2, ER can recruit adaptor proteins, which activate signaling cascades. Lastly, E2 can bind non-membrane bound receptors and directly activate signaling pathways.
